Organism: Homo sapiens
Source: CollecTRI2
Regulator class: transcription cofactor
Content: signed links from curated resources and from text mining of abstracts (ExTRI2); counts in brackets are statements of an increase or a decrease

Activated targets (34):
- BAX (BCL2 associated X, apoptosis regulator): ExTRI2; PMID 22490415
- BCL2 (BCL2 apoptosis regulator): ExTRI2; PMID 22490415
- BIN1 (bridging integrator 1): ExTRI2 (2 up, 0 down); PMID 22544318
- CASP3 (caspase 3): ExTRI2; PMID 22490415
- CBX8 (chromobox 8): ExTRI2; PMID 7715494
- CCNA2 (cyclin A2): ExTRI2; PMID 22490415
- CDKN1A (cyclin dependent kinase inhibitor 1A): ExTRI2 (14 up, 1 down); PMID 20506188, 30683081, 20473326, 16288006, 20179200, 22490415, 32847975, 20614030 and 3 more
- CDKN1C (cyclin dependent kinase inhibitor 1C): ExTRI2 (2 up, 0 down); PMID 19221586
- CDKN2A (cyclin dependent kinase inhibitor 2A): ExTRI2, TRRUST (21 up, 0 down); PMID 14604992, 16288006, 21637919, 18332116, 12149641, 22490415, 32847975, 20614030 and 4 more
- CDKN2C (cyclin dependent kinase inhibitor 2C): ExTRI2; PMID 16288006
- CDKN2D (cyclin dependent kinase inhibitor 2D): ExTRI2; PMID 20479239
- CIITA (class II major histocompatibility complex transactivator): ExTRI2; PMID 14990991
- CSF1 (colony stimulating factor 1): ExTRI2, SIGNOR (7 up, 0 down); PMID 16267391, 25392228
- EIF4E (eukaryotic translation initiation factor 4E): ExTRI2; PMID 20473326
- GBP1 (guanylate binding protein 1): ExTRI2; PMID 14990991
- GDF6 (growth differentiation factor 6): ExTRI2 (2 up, 0 down); PMID 34319658
- GLB1 (galactosidase beta 1): ExTRI2; PMID 16288006
- ICAM1 (intercellular adhesion molecule 1): ExTRI2; PMID 22490415
- IL1B (interleukin 1 beta): ExTRI2 (2 up, 0 down); PMID 33831591
- MLIP (muscular LMNA interacting protein): ExTRI2; PMID 21173237
- MMP2 (matrix metallopeptidase 2): ExTRI2; PMID 22490415
- MMP9 (matrix metallopeptidase 9): ExTRI2; PMID 22490415
- MYC (MYC proto-oncogene, bHLH transcription factor): ExTRI2 (3 up, 2 down); PMID 31043611, 35318328, 37236926, 28178232, 12213194
- NEO1 (neogenin 1): ExTRI2 (2 up, 0 down); PMID 35186922
- PMAIP1 (phorbol-12-myristate-13-acetate-induced protein 1): ExTRI2 (2 up, 0 down); PMID 26680268, 23364536, 32847975
- PTCH1 (patched 1): Pavlidis2021; PMID 21076395
- RB1 (RB transcriptional corepressor 1): ExTRI2 (2 up, 0 down); PMID 20614030, 19676100
- SATB1 (SATB homeobox 1): ExTRI2; PMID 29334836
- SERPINE1 (serpin family E member 1): ExTRI2; PMID 16288006
- SMARCA2 (SWI/SNF related BAF chromatin remodeling complex subunit ATPase 2): ExTRI2 (2 up, 0 down); PMID 24913006, 30291790
- SSX2B (SSX family member 2B): ExTRI2; PMID 29861296
- TIMP1 (TIMP metallopeptidase inhibitor 1): ExTRI2; PMID 22490415
- TP53 (tumor protein p53): ExTRI2 (6 up, 2 down); PMID 20473326, 22490415, 16301525, 28235567
- VIM (vimentin): ExTRI2; PMID 24286138

Repressed targets (40):
- ABCB1 (ATP binding cassette subfamily B member 1): ExTRI2 (0 up, 2 down); PMID 27503929
- AKT1 (AKT serine/threonine kinase 1): ExTRI2; PMID 34243015
- ATG5 (autophagy related 5): ExTRI2 (0 up, 2 down); PMID 34668612
- AURKA (aurora kinase A): ExTRI2 (0 up, 6 down); PMID 21521802, 30297384
- CAPZB (capping actin protein of muscle Z-line subunit beta): ExTRI2; PMID 26965049
- CCND1 (cyclin D1): ExTRI2 (4 up, 15 down); PMID 21173237, 18223228, 27095948, 12138206, 15981100, 32678303, 16099835, 32558936 and 8 more
- CCNL2 (cyclin L2): ExTRI2; PMID 14604992
- CD274 (CD274 molecule): ExTRI2; PMID 32122923
- CD44 (CD44 molecule (IN blood group)): ExTRI2, TRRUST (1 up, 2 down); PMID 14604992
- CD8A (CD8 subunit alpha): ExTRI2; PMID 32122923
- CDX2 (caudal type homeobox 2): ExTRI2; PMID 31543342
- CLEC10A (C-type lectin domain containing 10A): ExTRI2 (1 up, 4 down); PMID 34145313, 34945804
- CTNNB1 (catenin beta 1): ExTRI2; PMID 37637078
- DNM2 (dynamin 2): ExTRI2; PMID 23851497
- ERG (ETS transcription factor ERG): ExTRI2; PMID 25479928
- EZH2 (enhancer of zeste 2 polycomb repressive complex 2 subunit): ExTRI2 (0 up, 6 down); PMID 33289402, 20951942, 32815894, 7715397, 36212776, 37541451, 32264965
- FOS (Fos proto-oncogene, AP-1 transcription factor subunit): ExTRI2 (0 up, 5 down); PMID 16219292
- GLI1 (GLI family zinc finger 1): ExTRI2, Pavlidis2021 (0 up, 2 down); PMID 21076395
- GPC3 (glypican 3): ExTRI2; PMID 23084579
- IGF2 (insulin like growth factor 2): ExTRI2; PMID 28521298
- IGFBP7 (insulin like growth factor binding protein 7): ExTRI2 (1 up, 1 down); PMID 23851500
- IL6 (interleukin 6): ExTRI2; PMID 32492816
- LIN28B (lin-28 RNA binding posttranscriptional regulator B): ExTRI2 (0 up, 2 down); PMID 27095948
- MIR17HG (miR-17-92a-1 cluster host gene): ExTRI2 (0 up, 2 down); PMID 32558936
- MIR206 (microRNA 206): ExTRI2; PMID 30111166
- NANOG (Nanog homeobox): ExTRI2; PMID 23637628, 35296373, 19785031
- NEUROG1 (neurogenin 1): ExTRI2; PMID 23637628
- PAX6 (paired box 6): ExTRI2; PMID 23637628
- PLK1 (polo like kinase 1): ExTRI2; PMID 17699849
- POU5F1 (POU class 5 homeobox 1): ExTRI2 (1 up, 1 down); PMID 23637628, 35296373
- RHOA (ras homolog family member A): ExTRI2; PMID 18676838
- SALL4 (spalt like transcription factor 4): ExTRI2; PMID 25479928
- SIRT2 (sirtuin 2): ExTRI2; PMID 9165152
- SMAD3 (SMAD family member 3): ExTRI2; PMID 28108836
- SMAD6 (SMAD family member 6): ExTRI2 (1 up, 1 down); PMID 28108836
- SNAI1 (snail family transcriptional repressor 1): ExTRI2 (1 up, 1 down); PMID 31961100
- STAT3 (signal transducer and activator of transcription 3): ExTRI2 (1 up, 2 down); PMID 35031032, 34876150
- STMN2 (stathmin 2): ExTRI2; PMID 16247481
- SYP (synaptophysin): ExTRI2; PMID 16247481
- TGFB1 (transforming growth factor beta 1): ExTRI2; PMID 27111394

Targets with no sign in the literature, given a positive sign by the database's default rules (25):
- ACKR3 (atypical chemokine receptor 3): ExTRI2; PMID 29218250
- ATP1B1 (ATPase Na+/K+ transporting subunit beta 1): ExTRI2; PMID 20212451
- BRD9 (bromodomain containing 9): ExTRI2; PMID 31015438
- CDK4 (cyclin dependent kinase 4): ExTRI2; PMID 21871868
- CLDN4 (claudin 4): ExTRI2; PMID 28084340
- CSF1R (colony stimulating factor 1 receptor): ExTRI2; PMID 20506188
- CSF2 (colony stimulating factor 2): ExTRI2; PMID 20506188
- CXCL12 (C-X-C motif chemokine ligand 12): ExTRI2; PMID 29218250
- CXCR4 (C-X-C motif chemokine receptor 4): ExTRI2; PMID 29218250
- DOCK4 (dedicator of cytokinesis 4): ExTRI2; PMID 20212451
- EGFR (epidermal growth factor receptor): ExTRI2; PMID 26370283
- FUT8 (fucosyltransferase 8): ExTRI2; PMID 32128391
- H2AX (H2A.X variant histone): ExTRI2; PMID 19805520
- IL3 (interleukin 3): ExTRI2; PMID 20506188
- LZTR1 (leucine zipper like post translational regulator 1): ExTRI2; PMID 28295212
- MGAT3 (beta-1,4-mannosyl-glycoprotein 4-beta-N-acetylglucosaminyltransferase): ExTRI2; PMID 32128391
- MIP (major intrinsic protein of lens fiber): ExTRI2; PMID 20506188
- NPY4R (neuropeptide Y receptor Y4): ExTRI2; PMID 12016208
- NQO1 (NAD(P)H quinone dehydrogenase 1): ExTRI2; PMID 20212451
- NUP210 (nucleoporin 210): ExTRI2; PMID 33239431
- PDGFRA (platelet derived growth factor receptor alpha): ExTRI2; PMID 27783942
- PLOD1 (procollagen-lysine,2-oxoglutarate 5-dioxygenase 1): ExTRI2; PMID 20212451
- PTN (pleiotrophin): ExTRI2; PMID 20212451
- PTP4A2 (protein tyrosine phosphatase 4A2): ExTRI2; PMID 20212451
- PTPRK (protein tyrosine phosphatase receptor type K): ExTRI2; PMID 20212451

Regulator: SMARCB1 (SWI/SNF related BAF chromatin remodeling complex subunit B1)
